1D-myo-inositol hexakisphosphate biosynthesis IV (Dictyostelium)

Organisms with evidence: Archaeoglobus fulgidus, Mycobacterium tuberculosis H37Rv, Zea mays, Dictyostelium discoideum, Homo sapiens, Arabidopsis thaliana, Saccharomyces cerevisiae
Source: MetaCyc
The source copy stores no step order; order and directions below are inferred from shared metabolites.

Steps:
1. D-glucopyranose 6-phosphate => 1D-myo-inositol 3-monophosphate (EC 5.5.1.4; MYO-INOSITOL-1-PHOSPHATE-SYNTHASE-RXN)
   enzyme: inositol-1-phosphate synthase [Archaeoglobus fulgidus], encoded by AF1794 (O28480); activated by Zn2+ (allosteric), Mn2+ (allosteric)
   enzyme: inositol-1-phosphate synthase [Mycobacterium tuberculosis], encoded by ino1 (Rv0046c)
   enzyme: 1L-inositol 1-phosphate synthase, gene not recorded (protein MIPS subunit); inhibited by 2-deoxyglucose 6-phosphate (competitive), NADH (competitive)
   enzyme: myo-inositol-3-monophosphate synthase [Zea mays], encoded by MIPS (Q9FPK7)
   enzyme: inositol-3-phosphate synthase [Dictyostelium discoideum], encoded by ino1 (DDB_G0285505)
2. myo-inositol + ATP => H+ + 1D-myo-inositol 3-monophosphate + ADP (EC 2.7.1.64; MYO-INOSITOL-1-KINASE-RXN)
   enzyme: myo-inositol kinase [Zea mays], encoded by lpa3 (Q5GA22)
   enzyme: myo-inositol 3-kinase, gene not recorded; inhibited by 1D-myo-inositol 3-monophosphate (noncompetitive)
3. 1D-myo-inositol 3-monophosphate + ATP => H+ + D-myo-inositol (3,6)-bisphosphate + ADP (RXN-10982)
   no enzyme is linked to this step in the database
   follows step 1
4. D-myo-inositol (3,6)-bisphosphate + ATP => H+ + D-myo-inositol (3,4,6)-trisphosphate + ADP (RXN-10983)
   no enzyme is linked to this step in the database
5. D-myo-inositol (3,4,6)-trisphosphate + ATP => D-myo-inositol (1,3,4,6)-tetrakisphosphate + ADP + H+ (EC 2.7.1.159; RXN-10984)
   no enzyme is linked to this step in the database
6. D-myo-inositol (1,3,4,6)-tetrakisphosphate + ATP => H+ + D-myo-inositol 1,3,4,5,6-pentakisphosphate + ADP (EC 2.7.1.140; 2.7.1.140-RXN)
   enzyme: inositol 1,3,4,6-tetrakisphosphate 5-kinase [Homo sapiens], encoded by IPMK (Q8NFU5); located in nuclear lumen
   enzyme: inositol-1,3,4,6-tetrakis phosphate 5-kinase, gene not recorded
   enzyme: myo-inositol-1,3,4,6-tetrakisphosphate 5-kinase [Arabidopsis thaliana], encoded by IPK2β (At5g61760)
   enzyme: myo-inositol-1,3,4,-tetrakisphosphate 5-kinase [Arabidopsis thaliana], encoded by IPK2α (At5g07370)
7. ATP + D-myo-inositol 1,3,4,5,6-pentakisphosphate => ADP + phytate + H+ (EC 2.7.1.158; RXN-7163)
   enzyme: inositol-1,3,4,5,6-pentakisphosphate 2-kinase [Homo sapiens], encoded by IPPK (Q9H8X2)
   enzyme: D-myo-inositol (1,3,4,5,6)-pentakisphosphate 2-kinase, gene not recorded (protein polyphosphate 2-kinase)
   enzyme: Ins(1,3,4,5,6)P5 2-kinase, gene not recorded; inhibited by Ca2+, potassium chloride
   enzyme: inositol (1,3,4,5,6)-pentakisphosphate 2-kinase [Saccharomyces cerevisiae], encoded by IPK1 (YDR315C)
   enzyme: inositol (1,3,4,5,6)-pentakisphosphate 2-kinase [Arabidopsis thaliana], encoded by IPK1

Genes (9): AF1794, ino1, MIPS, lpa3, IPMK, IPK2β, IPK2α, IPPK, IPK1

Identifier: PWY-6372
Synonyms: lipid-independent phytic acid biosynthesis; lipid-independent InsP6 biosynthesis; lipid-independent phytate biosynthesis,1D-myo-inositol hexakisphosphate biosynthesis (lipid-independent); phytate biosynthesis
Pathway class: Phytate Biosynthesis
Expected taxonomic range: Dictyosteliida
